# ZDHHC5
Type: protein
Organism: Homo sapiens
Identifier: Q9C0B5
Protein name: Palmitoyltransferase ZDHHC5

Targets:
1. ZDHHC5 up-regulates the activity of S1PR1 by palmitoylation. PMID 29185452
2. ZDHHC5 down-regulates the activity of EZH2 by palmitoylation. PMID 28775165